Curated chemical-gene interactions, Comparative Toxicogenomics Database
Organism: Gallus gallus

The compound results in decreased activity of protein:
- PNPLA6 (PMID 2444671)

Interactions in context:
- the compound inhibits the reaction [tri-o-cresyl phosphate results in decreased expression of BECN1 protein] (PMID 22366639)
- the compound inhibits the reaction [tri-o-cresyl phosphate results in increased expression of CAPN1 protein] (PMID 22366639)
- the compound inhibits the reaction [tri-o-cresyl phosphate results in decreased expression of GLUL mRNA] (PMID 24338829)
- the compound inhibits the reaction [tri-o-cresyl phosphate results in increased degradation of NEFH protein] (PMID 19573574)
- the compound inhibits the reaction [tri-o-cresyl phosphate results in increased degradation of NEFL protein] (PMID 19573574)
- the compound inhibits the reaction [tri-o-cresyl phosphate results in increased degradation of NEFM protein] (PMID 19573574)
- the compound inhibits the reaction [di-n-butyl-2,2-dichlorovinyl phosphate results in increased phosphorylation of PNPLA6 protein] (PMID 2444671)

Effects on cell and tissue processes:
- the compound inhibits the reaction [tri-o-cresyl phosphate results in decreased adult locomotory behavior] (PMID 24338829)
- the compound inhibits the reaction [tri-o-cresyl phosphate affects calcium ion homeostasis], in Brain (PMID 24338829)
- the compound inhibits the reaction [tri-o-cresyl phosphate results in increased glutamate biosynthetic process], in Brain (PMID 24338829)
- the compound inhibits the reaction [tri-o-cresyl phosphate results in decreased glutamine biosynthetic process], in Brain (PMID 24338829)

Compound: Phenylmethylsulfonyl Fluoride (MeSH D010664)
